Caption: Nanoparticle-Mediated Tumor Microenvironment Intrinsic Immunomodulation Enhancing Cancer Immunotherapy. Engineered nanoparticles administered via subcutaneous or intravenous injection are internalized by either innate immune cells or tumor cells, releasing various payloads in lymph nodes, the tumor immune microenvironment, and vasculature. Nanoparticles possess the capacity to selectively target innate immune pathways, thereby augmenting innate immune responses against cancer. This is primarily due to the stimulation of innate immune cells by released agonists/antigens. This stimulation initiates the secretion of pro-immunogenic cytokines downstream, which subsequently enhances T-cell activation and infiltration in lymph node. Consequently, this process enhances the anti-tumoral immune responses of cytotoxic T lymphocytes (CTLs). Furthermore, nanoparticles effectively modulate the immunosuppressive tumor microenvironment (TME), improving tumors’ sensitivity to immunotherapy by engaging in specific interactions with innate immune cells. This includes elevating the presence of neutrophils and natural killer (NK) cells at tumor sites, diminishing the functions of M2 macrophages and myeloid-derived suppressor cells (MDSCs), transforming M2 macrophages into the M1 phenotype, and inciting the activation of NK cells. In this context, red arrows represent promotion, while black bars symbolize inhibition. This figure was created using Figdraw
Paper: Cold and hot tumors: from molecular mechanisms to targeted therapy. Bo Wu, et al. Signal Transduct Target Ther. 2024;9(NA). PMC11491057, F8
Pathway figure: Nanoparticle-Mediated Tumor Microenvironment Intrinsic Immunomodulation Enhancing Cancer Immunotherapy
